BW 245C
Mus musculus, Comparative Toxicogenomics Database, MeSH C030669

BW 245C results in decreased susceptibility to protein:
- Tgfb1 (PMID 20719937)

Interactions in context:
- BW 245C binds to and results in increased activity of PTGDR protein (PMID 20719937)
